Pathway figure: Viral manipulation of polyamines in infected cells
Paper: Diverse Functions of Polyamines in Virus Infection. Mason R. Firpo, et al. Biomolecules. 2020 Apr;10(4):628. PMC7226272, Figure 4
Candidate Mus musculus genes, from OCR of the figure and alias matching: Myc, Odc1, Sat1

Caption: Viral manipulation of polyamines in infected cells. The herpesvirus Epstein–Barr virus (EBV), herpes simplex virus (HSV), bovine herpesvirus (BoHV), and human cytomegalovirus (HCMV) induce polyamine levels through ODC1 and SAMDC. Hepatitis C virus (HCV) proteins induce both SAT1 and ODC1, and cells harboring HCV replicons exhibit reduced levels of polyamines. Paramecium busaria chlorella virus (PBCV-1) encodes a polyamine biosynthetic pathway. Mechanisms that are not fully understood are represented by dashed lines.
